Valine, leucine and isoleucine biosynthesis
Source: KEGG, through Pathway Commons. Organism: Homo sapiens.
Linked maps: Aminoacyl-tRNA biosynthesis; Pyruvate metabolism; Valine, leucine and isoleucine degradation
Genes (6): BCAT2, IARS1, IARS2, LARS2, PDHB, VARS1
Small molecules (16): 2-(1-hydroxyethyl)thiamine diphosphate; 2-oxoglutaric acid; 4-methyl-2-oxopentanoic acid; Ile-tRNA(Ile); L-glutamic acid; L-isoleucine; L-leucine; L-valine; Leu-tRNA(Leu); Val-tRNA(Val); adenosine 5'-monophosphate; pyruvic acid; tRNA(Ile); tRNA(Leu); tRNA(Val); thiamine(1+) diphosphate
These relations were computed from reaction records, so a cited paper may support only one of the underlying steps.

Binary relations derived from the pathway's reactions:
BCAT2 catalyses a step that precedes the step catalysed by IARS1, IARS2, LARS2, PDHB, VARS1.
L-leucine is consumed under control of BCAT2 [PMID 6933702, 9165094]; LARS2.
Each of L-glutamic acid, 2-oxoglutaric acid, 4-methyl-2-oxopentanoic acid is consumed under control of BCAT2.
Each of L-valine, tRNA(Val) is consumed under control of VARS1.
Each of L-isoleucine, tRNA(Ile) is consumed under control of IARS1, IARS2.
tRNA(Leu) is consumed under control of LARS2.
Each of pyruvic acid, thiamine(1+) diphosphate is consumed under control of PDHB.
L-leucine is used to produce 4-methyl-2-oxopentanoic acid, L-glutamic acid, Leu-tRNA(Leu); adenosine 5'-monophosphate [PMID 911815, 1874447, 1998498, 2176490, 2785919, 3170595 and 23 more].
Each of L-glutamic acid, 4-methyl-2-oxopentanoic acid is used to produce 2-oxoglutaric acid, L-leucine.
L-valine is used to produce adenosine 5'-monophosphate [PMID 911815, 1874447, 1998498, 2176490, 2785919, 3170595 and 23 more]; Val-tRNA(Val).
L-isoleucine is used to produce adenosine 5'-monophosphate [PMID 911815, 1874447, 1998498, 2176490, 2785919, 3170595 and 23 more]; Ile-tRNA(Ile).
tRNA(Leu) is used to produce Leu-tRNA(Leu), adenosine 5'-monophosphate.
tRNA(Ile) is used to produce Ile-tRNA(Ile), adenosine 5'-monophosphate.
tRNA(Val) is used to produce Val-tRNA(Val), adenosine 5'-monophosphate.
2-oxoglutaric acid is used to produce 4-methyl-2-oxopentanoic acid, L-glutamic acid.
Each of pyruvic acid, thiamine(1+) diphosphate is used to produce 2-(1-hydroxyethyl)thiamine diphosphate.
BCAT2 controls production of L-leucine [PMID 6933702, 9165094]; 2-oxoglutaric acid, 4-methyl-2-oxopentanoic acid, L-glutamic acid.
Each of IARS1, IARS2 controls production of Ile-tRNA(Ile), adenosine 5'-monophosphate.
LARS2 controls production of Leu-tRNA(Leu), adenosine 5'-monophosphate.
PDHB controls production of 2-(1-hydroxyethyl)thiamine diphosphate.
VARS1 controls production of Val-tRNA(Val), adenosine 5'-monophosphate.
L-leucine reacts with 2-oxoglutaric acid, tRNA(Leu).
L-glutamic acid reacts with 4-methyl-2-oxopentanoic acid.
L-valine reacts with tRNA(Val).
L-isoleucine reacts with tRNA(Ile).
pyruvic acid reacts with thiamine(1+) diphosphate.